ZDHHC8, zinc finger, DHHC-type containing 8 (Macaca mulatta)

Lipid-related gene in the LIPID MAPS Proteome Database (LMP015035). Gene ID 712832. UniProt F6V8R0.

Map Location: chromosome:10
EC Number: 2.3.1.225
Catalytic Activity: Palmitoyl-CoA + [protein]-L-cysteine = [protein]-S-palmitoyl-L-cysteine + CoA.
Similarity: Belongs to the DHHC palmitoyltransferase family.
Similarity: Contains 1 DHHC-type zinc finger.
Similarity: Contains DHHC-type zinc finger.
GO function: protein-cysteine S-palmitoyltransferase activity (IEA); zinc ion binding (IEA)
GO process: locomotory behavior (IEA); protein palmitoylation (IEA)
GO component: Golgi apparatus (IEA); integral component of membrane (IEA); mitochondrion (IEA)
Domains: Zinc finger, DHHC-type, palmitoyltransferase